Role of miR‐362 in cervical cancer
MiR‐362 suppresses cervical cancer progression via directly targeting BAP31 and activating TGFβ/Smad pathway. Shuya Yang, et al. Cancer Med. 2021 Jan;10(1):305-316. PMC7826455, F6

Schematic diagram of the role of miR‐362 in cervical cancer. As a negative transcriptional regulator of BAP31, abnormal low expression of miR‐362 led to increased expression of BAP31 in CC. The combination of BAP31 and SPTBN1 blocked signal transduction, and TGFβ/Smad pathway was inhibited. As a result, cervical cancer cell proliferation is accelerated, and apoptosis is reduced. In contrast, cervical cancer cells overexpressing miR‐362 via treating with miR‐362 mimics exhibited a low level of BAP31 expression. Thus, SPTBN1 could bind to Smad 3, so that TGFβ/Smad pathway is activated to inhibit cell growth

Candidate Homo sapiens genes, from OCR of the figure and alias matching: SPTBN1, SMAD3, SMAD2, SMAD4
Candidate Mus musculus genes, from OCR of the figure and alias matching: Sptbn1, Smad3, Smad2, Smad4
